TUBB4A: innate immunity interactions
Curated in InnateDB. Organism: Homo sapiens.

- IL7R interacts with TUBB4A (physical association). anti bait coimmunoprecipitation, CD4-positive helper T cell, PMID 20167604